MIR548D1 (Homo sapiens): relations recorded in Comparative Toxicogenomics Database

MIR548D1 is affected by Silver [PMID 24974767].